Curated chemical-gene interactions, Comparative Toxicogenomics Database
Organism: Salmo salar

Effects on cell and tissue processes:
- [Dichlorodiphenyl Dichloroethylene affects lipid metabolic process] which results in increased abundance of the compound, in Hepatocytes, Cells, Cultured (PMID 29148584)

Compound: Taurolithocholic Acid (MeSH D013658)
